An enzyme

## Reaction
  D-ribose 5-phosphate + D-glyceraldehyde 3-phosphate + L-glutamine = pyridoxal 5'-phosphate + L-glutamate + 3 H2O + phosphate (overall reaction)
  (1a) L-glutamine + H2O = L-glutamate + NH3
  (1b) D-ribose 5-phosphate + D-glyceraldehyde 3-phosphate + NH3 = pyridoxal 5'-phosphate + 4 H2O + phosphate

## Reactions in KEGG
  L-Glutamine + H2O <=> L-Glutamate + Ammonia (R00256)
  D-Glyceraldehyde 3-phosphate + D-Ribulose 5-phosphate + L-Glutamine <=> Pyridoxal phosphate + L-Glutamate + Orthophosphate + 3 H2O (R07456)
  D-Ribose 5-phosphate + D-Glyceraldehyde 3-phosphate + L-Glutamine <=> Pyridoxal phosphate + L-Glutamate + 3 H2O + Orthophosphate (R10089)
  D-Ribose 5-phosphate + D-Glyceraldehyde 3-phosphate + Ammonia <=> Pyridoxal phosphate + 4 H2O + Orthophosphate (R10088)

## Substrates
  D-ribose 5-phosphate; D-glyceraldehyde 3-phosphate; L-glutamine; H2O; NH3

## Products
  pyridoxal 5'-phosphate; L-glutamate; H2O; phosphate; NH3

## Pathways
  Vitamin B6 metabolism (map00750)
  Metabolic pathways (map01100)

This enzyme is pyridoxal 5'-phosphate synthase (glutamine hydrolysing).
EC 4.3.3.6
Class: Lyases > Carbon-nitrogen lyases > Amine-lyases
Systematic name: D-ribose 5-phosphate,D-glyceraldehyde 3-phosphate pyridoxal 5'-phosphate-lyase
Also called: PdxST

## Comment
  The ammonia is provided by the glutaminase subunit and channeled to the active site of the lyase subunit by a 100 A tunnel. The enzyme can also use ribulose 5-phosphate and dihydroxyacetone phosphate. The enzyme complex is found in aerobic bacteria, archaea, fungi and plants.

## Orthologs
  pyridoxal 5'-phosphate synthase pdxS subunit (pdxS, pdx1, K06215): budding yeast SNZ3, SNZ1, SNZ2; Arabidopsis PDX1.1, PDX1.2, RSR4
  pyridoxal 5'-phosphate synthase pdxT subunit (pdxT, pdx2, K08681): budding yeast SNO3, SNO1, SNO2; Arabidopsis PDX2

## History
  EC 4.3.3.6 created 2011

## References
  Burns KE et al. Reconstitution and biochemical characterization of a new pyridoxal-5'-phosphate biosynthetic pathway. J Am Chem Soc 127:3682-3 (2005) PMID:15771487
  Raschle T et al. On the two components of pyridoxal 5'-phosphate synthase from Bacillus subtilis. J Biol Chem 280:32291-300 (2005) PMID:16030023
  Strohmeier M et al. Structure of a bacterial pyridoxal 5'-phosphate synthase complex. Proc Natl Acad Sci U S A 103:19284-9 (2006) PMID:17159152
  Raschle T et al. Reaction mechanism of pyridoxal 5'-phosphate synthase. Detection of an enzyme-bound chromophoric intermediate. J Biol Chem 282:6098-105 (2007) PMID:17189272
  Hanes JW et al. Trapping of a chromophoric intermediate in the Pdx1-catalyzed biosynthesis of pyridoxal 5'-phosphate. Angew Chem Int Ed Engl 47:2102-5 (2008) PMID:18260082
  Hanes JW et al. Mechanistic studies on pyridoxal phosphate synthase: the reaction pathway leading to a chromophoric intermediate. J Am Chem Soc 130:3043-52 (2008) PMID:18271580
  Hanes JW et al. 13C NMR snapshots of the complex reaction coordinate of pyridoxal phosphate synthase. Nat Chem Biol 4:425-30 (2008) PMID:18516049
  Wallner S et al. Dissection of contributions from invariant amino acids to complex formation and catalysis in the heteromeric pyridoxal 5-phosphate synthase complex from Bacillus subtilis. Biochemistry 48:1928-35 (2009) PMID:19152323
